Astragaloside III + UDP-glucose <=> Astragaloside V + UDP
KEGG reaction R13808

Equation
Astragaloside III + UDP-glucose <=> Astragaloside V + UDP
